Organism: Homo sapiens

Regulation collected from pathway and interaction resources:
CSNK2A1 (Casein kinase II subunit alpha) inhibits [this gene product] [HINT, HPRD, HPRD-phos, PhosphoPoint, PhosphoSite, SIGNOR, iPTMnet, phosphoELM; PMID 1935896, 35271311, 11535131, 18452278, 18691976, 19413330, 19651622, 20068231, 8247525, 9115440, 17081983, 7735324, 8018564]
MAPK14 (Mitogen-activated protein kinase 14) activates (majority of sources) or inhibits [this gene product] [ACSN, HPRD, HPRD-phos, KEGG, PhosphoPoint, PhosphoSite, SIGNOR, SignaLink3, Wang, iPTMnet; PMID 11274345, 12738796, 15187187, 18039929, 11535131, 18452278, 19651622, 7479834, 23331499]
TRRAP (Transformation/transcription domain-associated protein) acts on [this gene product] [DIP, HINT, HPRD, Lit-BM-17, PhosphoPoint; PMID 12660246, 9708738, 33961781, 35271311, 10611234, 20946988]
CSNK2A2 (Casein kinase II subunit alpha') acts on [this gene product] [HPRD, PhosphoPoint, PhosphoSite, phosphoELM; PMID 11535131, 17081983, 7735324, 8247525, 9115440]
TP53 (Cellular tumor antigen p53) acts on [this gene product] [ACSN; PMID 20066118, 20182602, 20457558, 21340684, 6396087]
MAPK11 (Mitogen-activated protein kinase 11) activates [this gene product] [ACSN, Wang; PMID 11274345, 12738796, 15187187, 18039929]
MAPK12 (Mitogen-activated protein kinase 12) activates [this gene product] [ACSN, Wang; PMID 11274345, 12738796, 15187187, 18039929]
MAPK13 (Mitogen-activated protein kinase 13) activates [this gene product] [ACSN, Wang; PMID 11274345, 12738796, 15187187, 18039929]
SMAD3 (SMAD family member 3) activates [this gene product] [HPRD, Lit-BM-17, SPIKE, SignaLink3, Wang; PMID 12551947, 25241761, 16189514, 23331499]
SPAG9 (C-Jun-amino-terminal kinase-interacting protein 4) activates [this gene product] [HPRD, SPIKE, SignaLink3; PMID 12391307, 16189514, 23331499]
CSNK2A1+CSNK2B complex activates [this gene product] [SPIKE; PMID 11535131, 1737614]
CASP5 (Caspase-5) acts on [this gene product] [HPRD, HPRD-phos; PMID 11535131]
CASP7 (Caspase-7) acts on [this gene product] [HPRD, HPRD-phos; PMID 11535131]
MIR22HG (Putative uncharacterized protein encoded by MIR22HG) inhibits [this gene product] [SPIKE; PMID 20214878]
Signalling regulators without a cited paper, each activates [this gene product]: AXIN1, FBXW7, GSK3B, HIPK1, HUWE1, PAK1, PIN1, PPP2CA, PPP2R5A, SKP2, USP28 [Wang]
AR (Androgen receptor) regulates transcription of [this gene product] [HTRIdb; PMID 20610535]
FOXP3 (Forkhead box protein P3) regulates transcription of [this gene product] [HTRIdb; PMID 20554955]
hsa-miR-193b-3p targets the mRNA of [this gene product] [miRTarBase; PMID 24374827]
hsa-miR-22-3p targets the mRNA of [this gene product] [miRecords; PMID 20214878]
Phosphorylation at Ser2 by CSNK2A1 [HPRD, KEA, PhosphoSite, SIGNOR, phosphoELM; PMID 11535131, 18691976, 19413330, 19651622, 20068231, 8247525, 9115440, 17081983, 7735324, 8018564]; CSNK2A2 [HPRD, KEA, PhosphoSite, phosphoELM; PMID 11535131, 17081983, 7735324, 8247525, 9115440]
Cleavage at Glu10 by CASP5 [HPRD; PMID 11535131]
Phosphorylation at Ser11 by CSNK2A1 [HPRD, KEA, PhosphoSite, SIGNOR, phosphoELM; PMID 11535131, 19413330, 19651622, 20068231, 8247525, 9115440, 17081983, 7735324, 8018564]; CSNK2A2 [HPRD, KEA, PhosphoSite, phosphoELM; PMID 11535131, 17081983, 7735324, 8247525, 9115440]
Phosphorylation at Ser40 by MAPK14 [KEA; PMID 7479834]
Phosphorylation at Ser49 by MAPK14 [HPRD, KEA; PMID 7479834]
Cleavage at Asp126 by CASP7 [HPRD; PMID 11535131]
Phosphorylation at Ser129 by CSNK2A1 [HPRD, KEA; PMID 11535131]
Phosphorylation at Ser131 by CSNK2A1 [HPRD, KEA; PMID 11535131, 19651622]
Phosphorylation at Ser132 by CSNK2A1 [HPRD, KEA; PMID 11535131, 18452278, 19651622]
Phosphorylation at Ser133 by CSNK2A1 [KEA; PMID 11535131]
Cleavage at Asp135 by CASP7 [HPRD; PMID 11535131]
Phosphorylation at Ser135 by MAPK14 [HPRD, KEA; PMID 11535131, 18452278, 19651622, 7479834]; CSNK2A1 [HPRD, KEA; PMID 11535131, 18452278, 19651622]
Phosphorylation at Ser138 by CSNK2A1 [HPRD, KEA; PMID 11535131]
Phosphorylation at Ser140 by CSNK2A1 [HPRD, KEA, PhosphoSite; PMID 11535131, 19651622]
Phosphorylation at Ser141 by CSNK2A1 [HPRD, KEA; PMID 11535131, 18452278]
Phosphorylation at Ser142 by CSNK2A1 [HPRD, KEA; PMID 11535131]
Phosphorylation at Ser144 by MAPK14 [HPRD, KEA, PhosphoSite; PMID 11535131, 18452278, 19651622, 7479834]; CSNK2A1 [HPRD, KEA, PhosphoSite; PMID 11535131, 18452278, 19651622]
Binding partners, no direction known: CLIP2 [SPIKE; PMID 20936779]; COPS5 [SPIKE; PMID 20936779]; CUX1 [SPIKE; PMID 20936779]; CUX1 [SPIKE; PMID 20936779]; L3MBTL2 [HINT, IntAct; PMID 25609649, 33961781]; [this gene product] [BioGRID, HINT, HPRD, IntAct, Lit-BM-17; PMID 9115440, 12553908, 15342239, 31260268, 36302987, 9050988, 9184233, 2006410, 17217336, 20946988, 25609649]; MSH2 [HPRD, Lit-BM-17, SPIKE; PMID 12584560, 25241761, 16189514]; MXD1 [BioGRID, HINT, HPRD, IntAct, Lit-BM-17, Wang; PMID 8425218, 10229200, 12391307, 12553908, 17418410, 33961781, 8224841, 9528857, 11602341, 16140957, 16596619, 26186194, 27705803, 9886493]; MYCL [HINT, HPRD, SPIKE; PMID 10229200, 2006410, 16189514]; MYCN [BioGRID, HINT, HPRD, IntAct, Lit-BM-17, SPIKE; PMID 24859015, 26062444, 10229200, 10597290, 18003922, 1935896, 2006410, 23792191, 25175806, 27728805, 17289033, 18488021, 20946988, 17145710]; PLEKHA5 [SPIKE; PMID 20936779]; PLEKHF2 [HPRD, HuRI, IntAct, SPIKE; PMID 16189514, 32296183]; PPP1CA [Lit-BM-17, SPIKE; PMID 17274640, 17145710]; PPP1CB [Lit-BM-17, SPIKE; PMID 17274640, 17145710]; PPP1CC [Lit-BM-17, SPIKE; PMID 17274640, 17145710]; SMAD4 [HPRD, SPIKE, Wang; PMID 12551947, 16189514]; SNIP1 [HPRD, Lit-BM-17, SPIKE; PMID 17157259, 17145710]; TAF1 [SPIKE; PMID 20936779]; TFDP1 [HINT, IntAct; PMID 25609649, 33961781]; TXLNG [SPIKE; PMID 20936779]

Intercellular roles and location: intracellular
SignaLink pathways: Receptor tyrosine kinase

Target: MAX
Identifier: P61244
Protein name: Protein max